A compound

Properties:
- Formula: C37H47NO4
- Exact mass: 569.3505
- Mol weight: 569.77

Reactions:
- beta-Paxitriol <=> this compound (R10569)

Pathways:
- Indole diterpene alkaloid biosynthesis (map00403)

Classification:
- Natural toxins > Fungal toxins > Mycotoxins > Indole diterpene alkaloids

The compound described above: Janthitrem C
KEGG compound C20601

Cross-references:
- CAS: 73561-91-8
- PubChem: 254741170
- ChEBI: 169891
